Regulon: HrcA regulon
Species: Lactobacillus acidophilus NCFM
Database: RegPrecise 3
Biological process: Heat shock response
Effector: Heat shock
Regulator family: HrcA
Regulator locus tag: LBA1249
Regulog: HrcA - Lactobacillaceae
Regulator type: Transcription factor
Regulation mode: repressor
Size: 10 genes in 6 operons
Method: comparative genomics reconstruction; positions are relative to the first gene's start codon

Regulated operons:
- clpL. Site: TTAGCACTTGACTACCAAGAGTGCTAA at -70 (score 6.8). Genes: clpL (LBA0638): ATP-dependent Clp protease, ATP-binding subunit.
- hrcA-grpE-dnaK-dnaJ. Sites: TTAGCACTCAGGTTGCATTATTGCTAA at -93 (score 6.1); TTAGCACCTGATAGATGTGAGTGCTAA at -45 (score 6.1). Genes: hrcA (LBA1249): Heat shock response transcriptional regulator HrcA, HrcA family; grpE (LBA1248): Heat shock protein GrpE; dnaK (LBA1247): Chaperone protein DnaK; dnaJ (LBA1246): Chaperone protein DnaJ.
- clpC. Site: TTAGCACTCAACGCACTAGAGTGCTAA at -57 (score 6.9). Genes: clpC (LBA1910): ATP-dependent Clp protease ATP-binding subunit ClpA.
- hsp. Site: TTAGCACTAAATATTAAAGAGTGCTAA at -126 (score 7.1). Genes: hsp (LBA0205): Small heat shock protein.
- clpP. Site: TTAGCACAGTACTTGTATGAGTGCTAA at -59 (score 6.1). Genes: clpP (LBA0694): ATP-dependent Clp protease proteolytic subunit (EC 3.4.21.92).
- groS-groL. Sites: TTAGCACTTTTTTATAAAGAGTGCTAA at -159 (score 7.6); TTAGCACTTAACTAAAAGGAGTGCTAA at -84 (score 6.8). Genes: groS (LBA0405): Heat shock protein 60 family co-chaperone GroES; groL (LBA0406): Heat shock protein 60 family chaperone GroEL.
